Organism: Homo sapiens

## Subunits
Prolyl 4-hydroxylase subunit alpha-1 (P4HA1, UniProt P13674), EC 1.14.11.2. Catalyzes the post-translational formation of 4-hydroxyproline in -Xaa-Pro-Gly- sequences in collagens and other proteins.
Protein disulfide-isomerase (P4HB, UniProt P07237), EC 5.3.4.1. This multifunctional protein catalyzes the formation, breakage and rearrangement of disulfide bonds. At the cell surface, seems to act as a reductase that cleaves disulfide bonds of proteins attached to the cell. May therefore cause structural modifications of exofacial proteins. Inside the cell, seems to form/rearrange disulfide bonds of nascent proteins. At high concentrations, functions as a chaperone that inhibits aggregation of misfolded proteins. At low concentrations, facilitates aggregation (anti-chaperone activity). May be involved with other chaperones in the structural modification of the TG precursor in hormone biogenesis. Also acts a structural subunit of various enzymes such as prolyl 4-hydroxylase and microsomal triacylglycerol transfer protein MTTP

Enzyme or complex: Prolyl 4-hydroxylase (alpha(I)-type)